Reaction: acetate (MNXM26) + L,L-cystathionine (MNXM319) = L-cysteine (MNXM738068) + O Acetyl L homoserine (MNXM739518)
Not balanced or not checked.

The same reaction in each source database:
- BiGG: Acetate + L-Cystathionine + H+ = O Acetyl L homoserine C6H11NO4 + L-Cysteine
- BiGG: Acetate + H+ + L-Cystathionine = L-Cysteine + O Acetyl L homoserine C6H11NO4
- BiGG: Acetate + L-Cystathionine + H+ = L-Cysteine + O Acetyl L homoserine C6H11NO4
- BiGG: Acetate + L-Cystathionine = L-Cysteine + O Acetyl L homoserine C6H11NO4

Names: O-Acetyl-L-homoserine succinate-lyase; Cystathionine gamma-synthase; Metb1 (rev); cystathionine gamma-synthase
EC numbers: 2.5.1.48 (cystathionine gamma-synthase)
Source identifiers: BiGG AHSL, BiGG CGS_m, BiGG METB1, BiGG METB2
MetaNetX MNXR152930
